EC 3.4.23.16: HIV-1 retropepsin (BRENDA) (part 18 of 19)
Reaction: specific for a P1 residue that is hydrophobic, and P1' variable, but often Pro

Organic solvents:
- urea (the urea-induced unfolding transition of the protease monomer even lacking the interfacial terminal 4 residues (PR5-95) is similar to that of the pseudo wild-type active or the inactive (PRD25N) dimers with a transition mid-point of about 1.9 M urea); Human immunodeficiency virus 1 [Ishima 2007]

Crystal structure:
- computer simulation of subtype AE HIV-1 protease with the drugs lopinavir and nelfinavir. Comparison of the interactive mechanisms of lopinavir and nelfinavir with HIV-1 protease shows that the presence of a dodecahydroisoquinoline ring at the P10 subsite, a [2-(2,6-dimethylphenoxy)acetyl]amino group at the P20 subsite, and an N2 atom at the P2 subsite could improve the binding affinity of the drug with AE HIV-1 protease; Human immunodeficiency virus 1 [Liu 2009]
- crystal of HIV1 protease complexed with KNI-272; Human immunodeficiency virus 1 [Adachi 2009]
- crystal structure of a synthetic HIV-1 protease; Human immunodeficiency virus 1 [Wlodawer 1989]
- crystal structure of the protease/DMP323 complex shows that the carboxyl oxygens of the catalytic aspartic acid residues, Asp25/25' and the diol oxygens of the inhibitor are positioned to form a network of hydrogen bonds; Human immunodeficiency virus 1 [Hui 1993]
- crystal structures of HIV-1 protease with N-[(1S,2R)-1-benzyl-2-hydroxy-3-[[(3-methoxyphenyl)sulfonyl](thiophen-2-ylmethyl)amino]propyl]-3-fluoro-2-methylbenzamide, C11c, N2-acetyl-N-[(1S,2R)-1-benzyl-2-hydroxy-3-[(thiophen-2-ylmethyl)[(2,4,5-trifluorophenyl)sulfonyl]amino]propyl]-L-alaninamide, (2E)-N-[(1S,2R)-1-benzyl-2-hydroxy-3-[(thiophen-2-ylmethyl)[(2,4,5-trifluorophenyl)sulfonyl]amino]propyl]-4,4,4-trifluoro-3-methylbut-2-enamide, N-[(1S,2R)-1-benzyl-2-hydroxy-3-[[(4-methoxyphenyl)sulfonyl][(2S)-2-methylbutyl]amino]propyl]-4-oxohexanamide, N-[(1S,2R)-3-[(1,3-benzothiazol-6-ylsulfonyl)[(2S)-2-methylbutyl]amino]-1-benzyl-2-hydroxypropyl]-3-hydroxybenzamide, (2S)-N-[(1S,2R)-3-[(1,3-benzothiazol-6-ylsulfonyl)[(2S)-2-methylbutyl]amino]-1-benzyl-2-hydroxypropyl]-2-hydroxy-3-methylbutanamide, N2-acetyl-N-[(1S,2R)-3-[(1,3-benzothiazol-6-ylsulfonyl)(pentyl)amino]-1-benzyl-2-hydroxypropyl]-L-valinamide or N-[(1S,2R)-3-[(1,3-benzothiazol-6-ylsulfonyl)(2-methylpropyl)amino]-1-benzyl-2-hydroxypropyl]-3-hydroxybenzamide; Human immunodeficiency virus 1 [Altman 2008a]
- crystallization of a complex between the chemically synthesized HIV-1 protease and the peptide inhibitor N-acetyl-Thr-Ile-Nle-PSI[CH2-NH]-Nle-Gln-Arg-amide; Human immunodeficiency virus 1 [Miller 1989]
- crystallization of a protein-inhibitor complex; Human immunodeficiency virus 1 [Coman 2008]
- crystallization of variants of HIV proteinase with or without insertions at positions 33 and 35; Human immunodeficiency virus 1 [Kozisek 2008]
- crystallographic-based structural studies of HIV-1 protease inhibitors with reduced response to the V82A mutation; Human immunodeficiency virus 1 [Clemente 2008]
- determination of the crystal structures of three chimeric HIV proteases complexed with SB203386. The chimeras are constructed by substituting amino acid residues in the HIV type 1 protease sequence with the corresponding residues from HIV type 2 in the region spanning residues 31-37 and in the active site cavity. Crystallographic analysis reveals that substitution of residues 31-37 (30's loop) with those of HIV-2 protease renders the chimera similar to HIV-2 protease in both the inhibitor binding affinity and mode of binding (two inhibitor molecules per protease dimer). However, further substitution of active site residues 47 and 82 has a compensatory effect which restores the HIV-1-like inhibitor binding mode; Human immunodeficiency virus 1 [Swairjo 1998]
- docking study of inhibitors (3R,4aR,8aR)-N-tert-butyl-2-[(R)-2-hydroxy-3-(N-isobutyl-4-aminophenylsulfonamido)propyl]decahydroisoquinoline-3-carboxamide, (3R,4aR,8aR)-N-tert-butyl-2-[(R)-2-hydroxy-3-(N-isobutyl-3-aminophenylsulfonamido)propyl]decahydroisoquinoline-3-carboxamide, (3R,4aR,8aR)-N-tert-butyl-2-[(R)-2-hydroxy-3-(N-propyl-4-aminophenylsulfonamido)propyl]decahydroisoquinoline-3-carboxamide, (3R,4aR,8aR)-N-tert-butyl-2-[(R)-2-hydroxy-3-(N-(2-phenylethyl)-4-aminophenylsulfonamido)propyl]decahydroisoquinoline-3-carboxamide based on crystal structure of HIV-1 protease and comparative molecular field analysis study; Human immunodeficiency virus 1 [Zhou 2008]
- enzyme in complex with GADIFYLDGA, GAEVFYVDGA or GAQTFYVDGA; Human immunodeficiency virus 1 [Altman 2008b]
- hanging drop method, crystal structures of complexes of an inactive variant D25N of HIV-1 protease with six peptides that correspond to the natural substrate cleavage site; Human immunodeficiency virus 1 [Prabu-Jeyabalan 2002]
- hanging drop method, mutant enzyme G48V/L90M in complex with saquinavir; Human immunodeficiency virus 1 [Hong 2000]
- hanging drop vapor diffusion method; Human immunodeficiency virus 1 [Ghosh 2009]
- hanging drop vapor diffusion method at 20°C, A28S mutant enzyme in complex with the peptide inhibitor U-89360E; Human immunodeficiency virus 1 [Hong 1998b]
- hanging drop vapor diffusion method, using 0.25 M sodium citrate pH 6.0, 10% (v/v) DMSO, and 40%-60% (w/v) saturated ammonium sulfate; Human immunodeficiency virus 1 [Olajuyigbe 2016]
- hanging drop vapor diffusion method, using 126 mM phosphate buffer at pH 6.2, 63 mM sodium citrate, and 24-29% (w/v) ammonium sulfate; Human immunodeficiency virus 1 [Ali 2010]
- hanging drop vapor diffusion technique, crystal structures of nelfinavir-resistant HIV protease mutants (D30N, D30N/A71V, D30N/N88D, and D30N/L90M) with nelfinavir; Human immunodeficiency virus 1 [Kozisek 2007]
- hanging drop vapor diffusion, a hexapeptide substrate (containing two macrocyclic tripeptides constrained to mimic alpha/beta-strand conformation, linked by a scissile peptide bond, to probe the structural mechanism of proteolysis) is cocrystallized with catalytically active synthetic HIV-1 protease and an inactive isosteric D25N mutant, and three-dimensional structures are determined by 1.6 A; Human immunodeficiency virus 1 [Tyndall 2008]
- hanging-drop vapor diffusion method; Human immunodeficiency virus 1 [Bihani 2009]
- hanging-drop vapor diffusion method, high-resolution crystal structures of wild-type enzyme and the multidrug-resistant variant with the I54V mutation in complex with a peptide at 1.46 and 1.50 A resolution, respectively; Human immunodeficiency virus 1 [Kovalevsky 2007]
- hanging-drop vapor diffusion method, two high-resolution crystal structures of wild-type enzyme and the multidrug-resistant variant with the I54V mutation in complex with a peptide at 1.46 and 1.50 A resolution, respectively; Human immunodeficiency virus 1 [Kovalevsky 2007]
- hanging-drop vapour diffusion method, crystallization of an tethered dimer that has a mutation in only one subunit at position 95; Human immunodeficiency virus 1 [Pillai 2001]
- HIV-1 protease in complex with inhibitor tert-butyl N-[(1R,2S)-1-benzyl-3-[(4S)-7-fluoro-4-methyl-1,1-dioxo-1,3,4,5-tetrahydro-2H-1lambda6,2-benzothiazepin-2-yl]-2-hydroxypropyl]carbamate, hanging drop vapor diffusion method, in 0.5 M NaCl, acetate buffer, pH 5.5; Human immunodeficiency virus 1 [Ganguly 2011]
- in complex with substrate Arg-Pro-Gly-Asn-Phe-Leu-Gln-Ser-Arg-Pro, to 2.8 A resolution. Hydrogen bonding between the flap hinge and the protease core regions shows significant structural rearrangements in CRF01_AE protease compared to the clade B protease structure; Human immunodeficiency virus 1 [Bandaranayake 2008]
- mutant enzyme D25N in complex with SGIFLETS, vapor diffusion method, using 100 mM sodium acetate buffer pH 5.0 containing 1.0 M NaCl; Human immunodeficiency virus 1 [Windsor 2018]
- mutant enzyme V32I/I47V/V82I in complex with amprenavir, sitting drop vapor diffusion method, using 0.1M MES, 0.9 M NaCl, pH 6.0 in H2O; Human immunodeficiency virus 1 [Gerlits 2017]
- mutant enzyme V32I/I47V/V82I in complex with inhibitors darunavir, amprenavir or saquinavir, hanging drop vapor diffusion method, using 0.1 M sodium acetate buffer, pH 4.6 and 2 M NaCl as precipitant (darunavir), 1.5 M NaCl with 0.6 M imidazole/0.12 M zinc acetate buffer at pH 6 (amprenavir), or 0.1 M sodium acetate buffer, pH 5.0, 0.4 M potassium chloride as precipitant (saquinavir); Human immunodeficiency virus 1 [Tie 2012]
- mutant enzymes G86A and G86S in complex with darunavir or DMP323, hanging drop vapor diffusion method, using 10% (w/v) sodium chloride and 0.1 M MES buffer at pH 6.5 and 4°C; Human immunodeficiency virus 1 [Ishima 2010]
- mutant enzymes R8Q, K45I and L90M are crystallized with the inhibitor RVL-(reduced peptide bond)-FEA-Nle-NH2; Human immunodeficiency virus 1 [Mahalingam 1999]
- mutants I50V and I84 V in complex with inhibitor N,N'-(3S,4S)-pyrrolidine-3,4-diylbis(4-amino-N-benzylbenzenesulfonamide), to 1.58 A and 1.92 a resolution, respectively; Human immunodeficiency virus 1 [Boettcher 2008]
- mutants I50V, I54V, I54M in complex with saquinavir, and mutants G48V, I54V, and I54M in complex with darunavir, at resolutions of 1.05-1.40 A. The mutants show changes in conformation of the flap region, interactions with adjacent residues, inhibitor binding, and the conformation of the 80s loop relative to the wild-type protease; Human immunodeficiency virus 1 [Liu 2008]
- PRS17-D25N alone and in complex with substrate analogues RVLrFEANle and Ace-TINlerNleQR , hanging drop vapor diffusion method, using 1.95 M sodium chloride and 0.1 M bis-Tris pH 7.5 (inhibitor-free), 2.1 M sodium chloride and 0.1 M 4-(2-hydroxyethyl)-1-piperazineethanesulfonic acid at pH 7.6 (with RVLrFEANle) or 29.5% (w/v) poly(ethylene glycol) 4000, 0.2 M ammonium acetate, and 0.1 M sodium acetate buffer at pH 4.6 (with Ace-TINlerNleQR); Human immunodeficiency virus 1 [Agniswamy 2019]
- purified recombinant enzyme free or in complex with inhibitor rac-(2S,4S)-N-[4-([benzenesulfonyl-isobutyl-amino]-methyl)-pyrrolidine-3-ylmethyl]-N-benzyl-2-(2,6-dimethyl-phenoxy)-acetamide, 18°C, 3 M NaCl, 0.1 M BisTris, pH 6.5, cryoprotection by 20% glycerol, X-ray diffraction structure determination and analysis at 1.5-1.85 A resolution; Human immunodeficiency virus 1 [Specker 2006]
- purified recombinant mutant enzymes Q7K/L33I/L63I/C67A/C95A, V82A, and I84V in complex with inhibitor UIC-94017, hanging drop vapour diffusion method, for mutant enzyme Q7K/L33I/L63I/C67A/C95A: 2:1 or 5:1 ratios inhibitor to protein, the well solution contains 30 mM sodium acetate, pH 4.8, 10% w/v NaCl, 10% v/v glycerol, 10% v/v DMSO, and 10% dioxane at room temperature, slightly altered conditions for mutant enzymes V82A and I84V, X-ray diffraction structure determination and analysis at 1.1-1.5 A resolution, overview; Human immunodeficiency virus 1 [Tie 2004]
- purified recombinant mutant F53L, hanging drop vapour diffusion method, X-ray diffraction and analysis at 1.35 A resolution; Human immunodeficiency virus 1 [Liu 2006]
- purified recombinant wild-type enzyme in complex with inhibitors ritonavir or indinavir, hanging drop vapour diffusion method, 3 mg/ml protein in 50 mM sodium acetate, pH 4.7, is mixed in a ratio of 10:1 with inhibitor ritonavir or indinavir solubilized in 100% DMSO, protein-inhibitor slution is mixed with an equal volume of reservoir solution, containing 1.5 M ammonium sulfate and 20 mM sodium acetate at pH 6.0 giving hanging drops of 0.004 ml, room temperature, one week, X-ray diffraction and analysis at 1.9-2.5 A resolution; Human immunodeficiency virus 1 [Clemente 2004]
- purified recombinant wild-type enzyme, mutant V82A enzyme, and mutant I84V enzyme in complex with substrate analogue inhibitors, 5 mg/ml protein mixed with inhibitor in a 20fold molar excess, incubation at 4°C for 1 h, hanging drop vapour diffusion method, 24°C, equal volumes of protein and reservoir solutions, the latter containing 0.1 M sodium acetate/citrate phosphate buffer, pH 4.2-5.0, 5% v/v DMSO, 0-5% v/v dioxane, 0.4-1.2 M sodium chloride, and 15-40% w/v saturated ammonium sulfate, X-ray diffraction structure determination and analysis at 1.10-1.54 A resolution; Human immunodeficiency virus 1 [Tie 2005]
- purified refolded recombinant wild-type and mutant enzymes in complex with inhibitors, hanging drop vapour diffusion method, room temperature, preincubation of 1.8-3.5 mg/ml protein with inhibitor in a ratio of 1:5 - 1:20, for mutant L24I: the reservoir solution contains 0.2 M sodium phosphate, pH 5.0-6.0, 10% v/v DMSO, and 20-40% saturated ammonium sulfate, for mutants I50V and G73S: the reservoir solution contains 0.1 M sodium citrate/0.2 M sodium phosphate, pH 5.4-5.8, 8-13% DMSO and 6-20% saturated ammonium sulfate, protein and reservoir solutions are mixed in ratio of 1:1, X-ray diffraction structure determination snd analysis at 1.1-1.5 A resolution; Human immunodeficiency virus 1 [Liu 2005]
- substrate binding pocket structure analysis; Human immunodeficiency virus 1 [Dunn 2004]
- the structure of the HIV-1 protease in complex with A79285, a pseudo-C2 symmetric inhibitor, which contains a central difluoroketone motif determined with X-ray diffraction data extending to 1.7 A resolution. Crystals are grown at room temperature by hanging drop method with 37% w/v ammonium sulfate, 63 mM citrate and 126 mM sodium phosphate, pH 6.2; Human immunodeficiency virus 1 [Silva 1996]
- three-dimensional structure of a bi-product complex between HIV-1 protease and the two cleavage product peptides AETF and YVDGAA. The structure, refined against synchrotron data to 1.65 A resolution, shows the occurrence of the cleavage reaction in the crystal, with the product peptides still held in the enzyme active site; Human immunodeficiency virus 1 [Das 2006]
- three-dimensional structures of HIV-1 protease product complexes; Human immunodeficiency virus 1 [Rose 1996]
- vapor diffusion hanging drop method, mutant enzyme complexed to darunavir or acetyl-Thr-Ile-Nle-r-Nle-Gln-Arg-NH2; Human immunodeficiency virus 1 [Sayer 2008a]
- vapor diffusion method; Human immunodeficiency virus 1 [Ridky 1998]
- wild-type and mutant A71V/V82T/I84V enzymes in complex with inhibitors SE, and SQ, hanging drop vapour diffusion method, 25°C, the reservoir solution contains 0.1 M sodium citrate, pH 4.4, 0.5 M sodium chloride, and 10% v/v glycerol, X-ray diffraction structure determination and analysis at 1.93-2.38 A resolution; Human immunodeficiency virus 1 [Skalova 2006]
- X-ray crystallographic analysis of HIV-1 protease in complex with transframe peptide FLREDLAF and the tripeptide EDL; Human immunodeficiency virus 1 [Louis 1998]
- X-ray crystallographic structures of two mutant HIV-1 proteases, G48H and A28S, in complex with a peptidic inhibitor U-89360E; Human immunodeficiency virus 1 [Hong 1998a]

Cloning:
- amplified from blood plasma HIV RNA; Human immunodeficiency virus 1 [Miura 2009]
- cloned and expressed in bacterial cells; Human immunodeficiency virus 1 [Blundell 1990]
- expressed in Escherichia coli; Human immunodeficiency virus 1 [da Cunha 2009, Mahalingam 2010, Vathipadiekal 2010]
- expressed in Escherichia coli BL21 pLysY/Iq cells; Human immunodeficiency virus 1 [Laco 2015]
- expressed in Escherichia coli BL21(DE3) cells; Human immunodeficiency virus 1 [Agniswamy 2019, Gerlits 2017]
- expressed in Escherichia coli BL21-CodonPlus (DE3) RIPL cells; Human immunodeficiency virus 1 [Deshmukh 2017]
- expressed in Escherichia coli BL21-Gold (DE3)pLysS cells; Human immunodeficiency virus 1 [Olajuyigbe 2016]
- expressed in Escherichia coli, commercial preparation; Human immunodeficiency virus 1 [El Dine 2009]
- expression in Escherichi a coli. The mature recombinant protease is fully active; Human immunodeficiency virus 1 [Stebbins 1994]
- expression in Escherichia coli; Human immunodeficiency virus 1 [Mildner 1994, Specker 2006]
- expression of an tethered dimer that has a mutation in only one subunit at position 95 in BL21(DE3) cells; Human immunodeficiency virus 1 [Pillai 2001]
- expression of the enzyme in HEK-293T cells, coexpression with tRNALys2 or tRNALys3, and with viral GagPol protein; Human immunodeficiency virus 1 [Guo 2005]
- expression of wild-type and mutant enzymes in Escherichia coli strain BL21(DE3) in inclusion bodies; Human immunodeficiency virus 1 [Clemente 2004, Liu 2005]
- expression of wild-type enzyme, mutant V82A enzyme, and mutant I84V enzyme; Human immunodeficiency virus 1 [Tie 2005]
- Gal4 DNA-binding and transactivation domain-fusion protein expressed in SUP-T1 cell; Human immunodeficiency virus 1 [Hilton 2010]
- HIV protease PR1, sequence comparisons with PR2; Human immunodeficiency virus 1 [Triki 2018]
- HIV-1 protease clone for expression in Escherichia coli is constructed with the substitutions Q7K/L33I/L63I/C67A/C95A. The expressed enzyme is purified from inclusion bodies; Human immunodeficiency virus 1 [Mahalingam 1999]
- mutant enzyme V32I/I47V/V82I is expressed in Escherichia coli BL21(DE3) cells; Human immunodeficiency virus 1 [Tie 2012]
- mutant enzymes; Human immunodeficiency virus 1 [Ishima 2001]
- mutant enzymes G86A and G86S are expressed in Escherichia coli BL21(DE3) cells; Human immunodeficiency virus 1 [Ishima 2010]
- overexpressed in Escherichia coli BL21; Human immunodeficiency virus 1 [Kozisek 2007]
- Q7K/L33I/L63I/C67A/C95A mutant protein expressed in Escherichia coli; Human immunodeficiency virus 1 [Adachi 2009]
- the enzyme is cloned in pMAL-cRI and expressed as a MBP-pol fusion protein in Escherichia coli XL1-blue; Human immunodeficiency virus 1 [Yamazaki 1994]
- the enzyme is engineered in Escherichia coli as a construct in which the natural 99-residue polypeptide is preceded by an N-terminal methionine initiator; Human immunodeficiency virus 1 [Kim 1994]

References:
[Rose 1996] Rose, R.B.; Craik, C.S.; Douglas, N.L.; Stroud, R.M. Three-dimensional structures of HIV-1 and SIV protease product complexes (1996), Biochemistry, 35, 12933-12944.
[Miller 1989] Miller, M.; Schneider, J.; Sathyanarayana, B.K.; Toth, M.V.; Marshall, G.R.; Clawson, L.; Selk, L.; Kent, S.B.H.; Wlodawer, A. Structure of complex of synthetic HIV-1 protease with a substrate-based inhibitor at 2.3 A resolution (1989), Science, 246, 1149-1152.
[Stebbins 1994] Stebbins, J.; Debouck, C. Expression systems for retroviral proteases (1994), Methods Enzymol., 241, 3-16.
[Blundell 1990] Blundell, T.L.; Lapatto, R.; Wilderspin, A.F.; Hemmings, A.M.; Hobart, P.M.; Danley, D.E.; Whittle, P.J. The 3-D structure of HIV-1 proteinase and the design of antiviral agents for the treatment of AIDS (1990), Trends Biochem. Sci., 15, 425-430.
[Hui 1993] Hui, J.O.; Tomasselli, A.G.; Reardon, I.M.; Lull, J.M.; Brunner, D.P.; Tomich, C.S.C.; Heinrikson, R.L. Large scale purification and refolding of HIV-1 protease from Escherichia coli inclusion bodies (1993), J. Protein Chem., 12, 323-327.
[Yamazaki 1994] Yamazaki, T.; Nicholson, L.K.; Torchia, D.A.; Wingfield, P.; Stahl, S.J.; Kaufman, J.D.; Eyerman, C.J.; Hodge, C.N.; Lam, P.Y.S.; Ru, Y.; Jadhav, P.K.; Chang, C.H.; Weber, P.C. NMR and X-Ray evidence that the HIV protease catalytic aspartyl groups have an essential role in the complex formed by the protease and a non-peptide cyclic urea-based inhibitor (1994), J. Am. Chem. Soc., 116, 10791-10792.
[Kim 1994] Kim, D.H.; Lee, J.; Sung, Y.C.; Choi, K.Y. Expression and purification of HIV-1 protease utilizing a maltose binding protein (1994), Mol. Cells, 4, 79-84.
[Mildner 1994] Mildner, A.M.; Rothrock, D.J.; Leone, J.W.; Bannow, C.A.; Lull, J.M.; Reardon, I.M.; Sarcich, J.L.; Howe, W.J.; Tomich, C.S.C.; Smith, C.W.; Heinrikson, R.L.; Tomasselli, A.G. The HIV-1 protease as enzyme and substrate: mutagenesis of autolysis sites and generation of a stable mutant with retained kinetic properties (1994), Biochemistry, 33, 9405-9413.
[Ridky 1998] Ridky, T.W.; Kikonyogo, A.; Leis, J.; Gulnik, S.; Copeland, T.; Erickson, J.; Wlodawer, A.; Kurinov, I.; Harrison, R.W.; Weber, I.T. Drug-resistant HIV-1 proteases identify enzyme residues important for substrate selection and catalytic rate (1998), Biochemistry, 37, 13835-13845.
[Swairjo 1998] Swairjo, M.A.; Towler, E.M.; Debouck, C.; Abdel-Meguid, S.S. Structural role of the 30's loop in determining the ligand specificity of the human immunodeficiency virus Protease (1998), Biochemistry, 37, 10928-10936.
[Louis 1998] Louis, J.M.; Dyda, F.; Nashed, N.T.; Kimmel, A.R.; Davies, D.R. Hydrophilic peptides derived from the transframe region of Gag-Pol inhibit the HIV-1 protease (1998), Biochemistry, 37, 2105-2110.
[Silva 1996] Silva, A.M.; Cachau, R.E.; Sham, H.L.; Erickson, J.W. Inhibition and catalytic mechanism of HIV-1 aspartic protease (1996), J. Mol. Biol., 255, 321-346.
[Hong 1998a] Hong, L.; Zhang, C.; Hartsuck, J.A.; Foundling, S.; Tang, J. X-ray crystallographic studies of the structure-function relationships of HIV-1 protease (1998), Adv. Exp. Med. Biol., 436, 59-63.
[Mahalingam 1999] Mahalingam, B.; Louis, J.M.; Reed, C.C.; Adomat, J.M.; Krouse, J.; Wang, Y.F.; Harrison, R.W.; Weber, I.T. Structural and kinetic analysis of drug resistant mutants of HIV-1 protease (1999), Eur. J. Biochem., 263, 238-245.
[Prabu-Jeyabalan 2002] Prabu-Jeyabalan, M.; Nalivaika, E.; Schiffer, C.A. Substrate shape determines specificity of recognition for HIV-1 protease: analysis of crystal structures of six substrate complexes (2002), Structure, 10, 369-381.
[Hong 2000] Hong, L.; Zhang, X.C.; Hartsuck, J.A.; Tang, J. Crystal structure of an in vivo HIV-1 protease mutant in complex with saquinavir: insights into the mechanisms of drug resistance (2000), Protein Sci., 9, 1898-1904.
[Pillai 2001] Pillai, B.; Kannan, K.K.; Hosur, M.V. 1.9.ANG. X-ray study shows closed flap conformation in crystals of tethered HIV-1 PR (2001), Proteins Struct. Funct. Genet., 43, 57-64.
[Ishima 2001] Ishima, R.; Ghirlando, R.; Tozser, J.; Gronenborn, A.M.; Torchia, D.A.; Louis, J.M. Folded monomer of HIV-1 protease (2001), J. Biol. Chem., 276, 49110-49116.
[Hong 1998b] Hong, L.; Hartsuck, J.A.; Foundling, S.; Ermolieff, J.; Tang, J. Active-site mobility in human immunodeficiency virus, type 1, protease as demonstrated by crystal structure of A28S mutant (1998), Protein Sci., 7, 300-305.
[Wlodawer 1989] Wlodawer, A.; Miller, M.; Jaskolski, M.; Snthyanarayana, B.K.; Baldwin, E. Weber, I.T.; Selk, L.M.; Clawson, L.; Schneider, J.; Kent, S.B.H.: Conserved folding in retroviral proteases:crystal structure of a synthetic HIV-1 protease (1989), Science, 245, 616-621.
[Guo 2005] Guo, F.; Gabor, J.; Cen, S.; Hu, K.; Mouland, A.J.; Kleiman, L. Inhibition of cellular HIV-1 protease activity by lysyl-tRNA synthetase (2005), J. Biol. Chem., 280, 26018-26023.
[Clemente 2004] Clemente, J.C.; Moose, R.E.; Hemrajani, R.; Whitford, L.R.; Govindasamy, L.; Reutzel, R.; McKenna, R.; Agbandje-McKenna, M.; Goodenow, M.M.; Dunn, B.M. Comparing the accumulation of active- and nonactive-site mutations in the HIV-1 protease (2004), Biochemistry, 43, 12141-12151.
[Specker 2006] Specker, E.; Boettcher, J.; Brass, S.; Heine, A.; Lilie, H.; Schoop, A.; Mueller, G.; Griebenow, N.; Klebe, G. Unexpected novel binding mode of pyrrolidine-based aspartyl protease inhibitors: design, synthesis and crystal structure in complex with HIV protease (2006), ChemMedChem, 1, 106-117.
[Tie 2005] Tie, Y.; Boross, P.I.; Wang, Y.F.; Gaddis, L.; Liu, F.; Chen, X.; Tozser, J.; Harrison, R.W.; Weber, I.T. Molecular basis for substrate recognition and drug resistance from 1.1 to 1.6 angstroms resolution crystal structures of HIV-1 protease mutants with substrate analogs (2005), FEBS J., 272, 5265-5277.
[Dunn 2004] Dunn, B.M. Human immunodeficiency virus 2 retropepsin (2004), Handbook of Proteolytic Enzymes (Barrett, A. J. ; Rowlings, N. D. ; Woessner, J. F. , eds. ), 1, 154-157.
[Skalova 2006] Skalova, T.; Dohnalek, J.; Duskova, J.; Petrokova, H.; Hradilek, M.; Soucek, M.; Konvalinka, J.; Hasek, J. HIV-1 protease mutations and inhibitor modifications monitored on a series of complexes. Structural basis for the effect of the A71V mutation on the active site (2006), J. Med. Chem., 49, 5777-5784.
[Tie 2004] Tie, Y.; Boross, P.I.; Wang, Y.F.; Gaddis, L.; Hussain, A.K.; Leshchenko, S.; Ghosh, A.K.; Louis, J.M.; Harrison, R.W.; Weber, I.T. High resolution crystal structures of HIV-1 protease with a potent non-peptide inhibitor (UIC-94017) active against multi-drug-resistant clinical strains (2004), J. Mol. Biol., 338, 341-352.
[Liu 2005] Liu, F.; Boross, P.I.; Wang, Y.F.; Tozser, J.; Louis, J.M.; Harrison, R.W.; Weber, I.T. Kinetic, stability, and structural changes in high-resolution crystal structures of HIV-1 protease with drug-resistant mutations L24I, I50V, and G73S (2005), J. Mol. Biol., 354, 789-800.
[Liu 2006] Liu, F.; Kovalevsky, A.Y.; Louis, J.M.; Boross, P.I.; Wang, Y.F.; Harrison, R.W.; Weber, I.T. Mechanism of drug resistance revealed by the crystal structure of the unliganded HIV-1 protease with F53L mutation (2006), J. Mol. Biol., 358, 1191-1199.
[Kovalevsky 2007] Kovalevsky, A.Y.; Chumanevich, A.A.; Liu, F.; Louis, J.M.; Weber, I.T. Caught in the act: the 1.5 A resolution crystal structures of the HIV-1 protease and the I54V mutant reveal a tetrahedral reaction intermediate (2007), Biochemistry, 46, 14854-14864.
[Tyndall 2008] Tyndall, J.D.; Pattenden, L.K.; Reid, R.C.; Hu, S.H.; Alewood, D.; Alewood, P.F.; Walsh, T.; Fairlie, D.P.; Martin, J.L. Crystal structures of highly constrained substrate and hydrolysis products bound to HIV-1 protease. Implications for the catalytic mechanism (2008), Biochemistry, 47, 3736-3744.
[Coman 2008] Coman, R.M.; Robbins, A.H.; Fernandez, M.A.; Gilliland, C.T.; Sochet, A.A.; Goodenow, M.M.; McKenna, R.; Dunn, B.M. The contribution of naturally occurring polymorphisms in altering the biochemical and structural characteristics of HIV-1 subtype C protease (2008), Biochemistry, 47, 731-743.
[Altman 2008a] Altman, M.D.; Ali, A.; Kumar Reddy, G.S.; Nalam, M.N.; Anjum, S.G.; Cao, H.; Chellappan, S.; Kairys, V.; Fernandes, M.X.; Gilson, M.K.; Schiffer, C.A.; Rana, T.M.; Tidor, B. HIV-1 protease inhibitors from inverse design in the substrate envelope exhibit subnanomolar binding to drug-resistant variants (2008), J. Am. Chem. Soc., 130, 6099-6113.
[Ishima 2007] Ishima, R.; Torchia, D.A.; Louis, J.M. Mutational and structural studies aimed at characterizing the monomer of HIV-1 protease and its precursor (2007), J. Biol. Chem., 282, 17190-17199.
[Sayer 2008a] Sayer, J.M.; Liu, F.; Ishima, R.; Weber, I.T.; Louis, J.M. Effect of the active-site D25N mutation on the structure, stability and ligand binding of the mature HIV-1 protease (2008), J. Biol. Chem., 283, 13459-13470.
[Clemente 2008] Clemente, J.C.; Robbins, A.; Grana, P.; Paleo, M.R.; Correa, J.F.; Villaverde, M.C.; Sardina, F.J.; Govindasamy, L.; Agbandje-McKenna, M.; McKenna, R.; Dunn, B.M.; Sussman, F. Design, synthesis, evaluation, and crystallographic-based structural studies of HIV-1 protease inhibitors with reduced response to the V82A mutation (2008), J. Med. Chem., 51, 852-860.
[Kozisek 2007] Kozisek, M.; Bray, J.; Rezacova, P.; Saskova, K.; Brynda, J.; Pokorna, J.; Mammano, F.; Rulisek, L.; Konvalinka, J. Molecular analysis of the HIV-1 resistance development: enzymatic activities, crystal structures, and thermodynamics of nelfinavir-resistant HIV protease mutants (2007), J. Mol. Biol., 374, 1005-1016.
[Kozisek 2008] Kozisek, M.; Saskova, K.G.; Rezacova, P.; Brynda, J.; van Maarseveen, N.M.; De Jong, D.; Boucher, C.A.; Kagan, R.M.; Nijhuis, M.; Konvalinka, J. Ninety-nine is not enough: molecular characterization of inhibitor resistant HIV-1 protease mutants with insertions in the flap region (2008), J. Virol., 82, 5869-5878.
[Das 2006] Das, A.; Prashar, V.; Mahale, S.; Serre, L.; Ferrer, J.L.; Hosur, M.V. Crystal structure of HIV-1 protease in situ product complex and observation of a low-barrier hydrogen bond between catalytic aspartates (2006), Proc. Natl. Acad. Sci. USA, 103, 18464-18469.
[Altman 2008b] Altman, M.D.; Nalivaika, E.A.; Prabu-Jeyabalan, M.; Schiffer, C.A.; Tidor, B. Computational design and experimental study of tighter binding peptides to an inactivated mutant of HIV-1 protease (2008), Proteins, 70, 678-694.
[Zhou 2008] Zhou, L.; Yang, Q.; Wang, Y.; Hu, Y.; Luo, X.; Bai, D.; Li, S. Synthesis and biological evaluation of novel isopropanolamine derivatives as non-peptide human immunodeficiency virus protease inhibitors (2008), Chem. Pharm. Bull., 56, 1147-1152.
[Liu 2009] Liu, X.; Xiu, Z.; Hao, C. Drug-resistant molecular mechanism of CRF01_AE HIV-1 protease due to V82F mutation (2009), J. Comput. Aided Mol. Des., 23, 261-272.
[Liu 2008] Liu, F.; Kovalevsky, A.Y.; Tie, Y.; Ghosh, A.K.; Harrison, R.W.; Weber, I.T. Effect of flap mutations on structure of HIV-1 protease and inhibition by saquinavir and darunavir (2008), J. Mol. Biol., 381, 102-115.
[Boettcher 2008] Boettcher, J.; Blum, A.; Heine, A.; Diederich, W.E.; Klebe, G. Structural and kinetic analysis of pyrrolidine-based inhibitors of the drug-resistant Ile84Val mutant of HIV-1 protease (2008), J. Mol. Biol., 383, 347-357.
[Bandaranayake 2008] Bandaranayake, R.M.; Prabu-Jeyabalan, M.; Kakizawa, J.; Sugiura, W.; Schiffer, C.A. Structural analysis of human immunodeficiency virus type 1 CRF01_AE protease in complex with the substrate p1-p6 (2008), J. Virol., 82, 6762-6766.
[Miura 2009] Miura, T.; Brockman, M.A.; Brumme, Z.L.; Brumme, C.J.; Pereyra, F.; Trocha, A.; Block, B.L.; Schneidewind, A.; Allen, T.M.; Heckerman, D.; Walker, B.D. HLA-associated alterations in replication capacity of chimeric NL4-3 viruses carrying gag-protease from elite controllers of human immunodeficiency virus type 1 (2009), J. Virol., 83, 140-149.
[Bihani 2009] Bihani, S.C.; Das, A.; Prashar, V.; Ferrer, J.L.; Hosur, M.V. Resistance mechanism revealed by crystal structures of unliganded nelfinavir-resistant HIV-1 protease non-active site mutants N88D and N88S (2009), Biochem. Biophys. Res. Commun., 389, 295-300.
[da Cunha 2009] da Cunha, E.F.; Sippl, W.; de Castro Ramalho, T.; Ceva Antunes, O.A.; de Alencastro, R.B.; Albuquerque, M.G. 3D-QSAR CoMFA/CoMSIA models based on theoretical active conformers of HOE/BAY-793 analogs derived from HIV-1 protease inhibitor complexes (2009), Eur. J. Med. Chem., 44, 4344-4352.
[Ghosh 2009] Ghosh, A.K.; Leshchenko-Yashchuk, S.; Anderson, D.D.; Baldridge, A.; Noetzel, M.; Miller, H.B.; Tie, Y.; Wang, Y.F.; Koh, Y.; Weber, I.T.; Mitsuya, H. Design of HIV-1 protease inhibitors with pyrrolidinones and oxazolidinones as novel P1-ligands to enhance backbone-binding interactions with protease: synthesis, biological evaluation, and protein-ligand X-ray studies (2009), J. Med. Chem., 52, 3902-3914.
[Mahalingam 2010] Mahalingam, A.K.; Axelsson, L.; Ekegren, J.K.; Wannberg, J.; Kihlstroem, J.; Unge, T.; Wallberg, H.; Samuelsson, B.; Larhed, M.; Hallberg, A. HIV-1 protease inhibitors with a transition-state mimic comprising a tertiary alcohol: improved antiviral activity in cells (2010), J. Med. Chem., 53, 607-615.
[El Dine 2009] El Dine, R.S.; El Halawany, A.M.; Ma, C.M.; Hattori, M. Inhibition of the dimerization and active site of HIV-1 protease by secondary metabolites from the Vietnamese mushroom Ganoderma colossum (2009), J. Nat. Prod., 72, 2019-2023.
[Vathipadiekal 2010] Vathipadiekal, V.; Umasankar, P.K.; Patole, M.S.; Rao, M. Molecular cloning, over expression, and activity studies of a peptidic HIV-1 protease inhibitor: designed synthetic gene to functional recombinant peptide (2010), Peptides, 31, 16-21.
[Hilton 2010] Hilton, B.J.; Wolkowicz, R. An Assay to Monitor HIV-1 Protease Activity for the Identification of Novel Inhibitors in T-Cells (2010), PLoS ONE, 5, e10940.
[Adachi 2009] Adachi, M.; Ohhara, T.; Kurihara, K.; Tamada, T.; Honjo, E.; Okazaki, N.; Arai, S.; Shoyama, Y.; Kimura, K.; Matsumura, H.; Sugiyama, S.; Adachi, H.; Takano, K.; Mori, Y.; Hidaka, K.; Kimura, T.; Hayashi, Y.; Kiso, Y.; Kuroki, R. Structure of HIV-1 protease in complex with potent inhibitor KNI-272 determined by high-resolution X-ray and neutron crystallography (2009), Proc. Natl. Acad. Sci. USA, 106, 4641-4646.
[Ali 2010] Ali, A.; Reddy, G.S.; Nalam, M.N.; Anjum, S.G.; Cao, H.; Schiffer, C.A.; Rana, T.M. Structure-based design, synthesis, and structure-activity relationship studies of HIV-1 protease inhibitors incorporating phenyloxazolidinones (2010), J. Med. Chem., 53, 7699-7708.
[Ganguly 2011] Ganguly, A.K.; Alluri, S.S.; Caroccia, D.; Biswas, D.; Wang, C.H.; Kang, E.; Zhang, Y.; McPhail, A.T.; Carroll, S.S.; Burlein, C.; Munshi, V.; Orth, P.; Strickland, C. Design, synthesis, and X-ray crystallographic analysis of a novel class of HIV-1 protease inhibitors (2011), J. Med. Chem., 54, 7176-7183.
[Tie 2012] Tie, Y.; Wang, Y.F.; Boross, P.I.; Chiu, T.Y.; Ghosh, A.K.; Tozser, J.; Louis, J.M.; Harrison, R.W.; Weber, I.T. Critical differences in HIV-1 and HIV-2 protease specificity for clinical inhibitors (2012), Protein Sci., 21, 339-350.
[Ishima 2010] Ishima, R.; Gong, Q.; Tie, Y.; Weber, I.; Louis, J. Highly conserved glycine 86 and arginine 87 residues contribute differently to the structure and activity of the mature HIV-1 protease (2010), Proteins, 78, 1015-1025.
[Agniswamy 2019] Agniswamy, J.; Kneller, D.W.; Brothers, R.; Wang, Y.F.; Harrison, R.W.; Weber, I.T. Highly drug-resistant HIV-1 protease mutant PRS17 shows enhanced binding to substrate analogues (2019), ACS Omega, 4, 8707-8719 .
[Windsor 2018] Windsor, I.W.; Raines, R.T. A substrate selected by phage display exhibits enhanced side-chain hydrogen bonding to HIV-1 protease (2018), Acta Crystallogr. Sect. D, 74, 690-694 .
[Laco 2015] Laco, G.S. HIV-1 protease substrate-groove Role in substrate recognition and inhibitor resistance (2015), Biochimie, 118, 90-103 .
[Gerlits 2017] Gerlits, O.; Keen, D.A.; Blakeley, M.P.; Louis, J.M.; Weber, I.T.; Kovalevsky, A. Room temperature neutron crystallography of drug resistant HIV-1 protease uncovers limitations of X-ray structural analysis at 100 K (2017), J. Med. Chem., 60, 2018-2025 .
[Olajuyigbe 2016] Olajuyigbe, F.M.; Demitri, N.; De Zorzi, R.; Geremia, S. Developing HIV-1 protease inhibitors through stereospecific reactions in protein crystals (2016), Molecules, 21, 1458 .
[Deshmukh 2017] Deshmukh, L.; Tugarinov, V.; Louis, J.M.; Clore, G.M. Binding kinetics and substrate selectivity in HIV-1 protease-Gag interactions probed at atomic resolution by chemical exchange NMR (2017), Proc. Natl. Acad. Sci. USA, 114, E9855-E9862 .
[Triki 2018] Triki, D.; Billot, T.; Visseaux, B.; Descamps, D.; Flatters, D.; Camproux, A.C.; Regad, L. Exploration of the effect of sequence variations located inside the binding pocket of HIV-1 and HIV-2 proteases (2018), Sci. Rep., 8, 5789 .